Pathway figure: Negative regulation of TLR signaling in myeloid cells—Implications for autoimmune diseases
Paper: Negative regulation of TLR signaling in myeloid cells—Implications for autoimmune diseases. Jessica A. Hamerman, et al. Immunol Rev. ;269(1):212-227. PMC4703580, Figure 1
Automatic matches of the figure's words to Homo sapiens gene names (unchecked): TREM2, SOCS1, TRAF6, TAB2, FOXO1, ATF3, TIRAP, MYD88

Caption: MyD88-dependent TLR signaling can be inhibited at any step along the signaling pathway. We have highlighted in red text select inhibitors that exemplify inhibition at different steps of the pathway. Those in a red box are discussed further in this review. For example, soluble forms of TLR2 and TLR4 inhibit signaling by blocking ligand binding to the TLR. SOCS1, A20 and IRAK-M block key steps in signal transduction downstream of most TLR (A20 and IRAK-M) or TLR4 (SOCS1). ATF3 is a transcription factor that dampens the transcription of inflammatory genes by recruiting histone deacetylases to the promoters of pro-inflammatory genes. BCAP is a signaling adapter that inhibits TLR signaling through PI3-kinase (PI3K) activation. One downstream mediator of PI3K inhibition of TLR responses is the transcription factor FOXO1, whose removal from the nucleus helps terminate transcription of some pro-inflammatory genes. The TREM2/DAP12 receptor signals in response to endogenous glycoproteins and lipids, thereby sensing the extracellular milieu of the macrophage. Signaling through TREM2/DAP12 inhibits TLR responses through reducing MAPK (Erk1/2) activation. Here we propose this pathway is regulated by the tyrosine phosphatase Lyp.
